Glycan: (Gal)1 (GlcNAc)1 (LFuc)1 (Ser/Thr)1
KEGG glycan G13054

Properties
  Mass: 511.5 (Ser/Thr)
  Composition: (Gal)1 (GlcNAc)1 (LFuc)1 (Ser/Thr)1
